Pathway: pentose phosphate pathway
Organism: Burkholderia pseudomallei (strain 668)

Class: Carbohydrate degradation

Sub-pathway: D-ribose 5-phosphate from D-ribulose 5-phosphate (non-oxidative stage)
Step 1 of 1: Ribose-5-phosphate isomerase A, gene rpiA (BURPS668_1803), UniProt A3N919, EC 5.3.1.6
  aldehydo-D-ribose 5-phosphate = D-ribulose 5-phosphate [RHEA:14657]
  Function: Catalyzes the reversible conversion of ribose-5-phosphate to ribulose 5-phosphate.
  Evidence for the pathway: by sequence model

Sub-pathway: D-glyceraldehyde 3-phosphate and beta-D-fructose 6-phosphate from D-ribose 5-phosphate and D-xylulose 5-phosphate (non-oxidative stage)
Step 2 of 3: Transaldolase, gene tal (BURPS668_1166), UniProt A3N794, EC 2.2.1.2
  D-sedoheptulose 7-phosphate + D-glyceraldehyde 3-phosphate = D-erythrose 4-phosphate + beta-D-fructose 6-phosphate [RHEA:17053]
  Location: Cytoplasm
  Function: Transaldolase involved in the non-oxidative phase in the pentose phosphate pathway. Catalyzes the reversible conversion of sedoheptulose-7-phosphate and D-glyceraldehyde 3-phosphate into erythrose-4-phosphate and beta-D-fructose 6-phosphate. Transaldolase is important for the balance of metabolites in the pentose-phosphate pathway.
  Evidence for the pathway: by sequence model
